# Il1f10
Organism: Mus musculus
Protein name: Interleukin-1 family member 10

Receptors in cell-cell communication lists:
1. Il1r1 (Interleukin-1 receptor type 1): listed by Baccin 2020, Cain 2020, ConnectomeDB2025, LIANA mouse consensus, NicheNet v1, OmniPath ligrecextra, Skelly 2018, Yuzwa 2016; inferred from the human pair; predicted; Interleukin; secreted ligand; curators' verdict: not expressed; PMID 11278614, 26892022
2. Il1rapl1 (Interleukin-1 receptor accessory protein-like 1): listed by ConnectomeDB2025, LIANA mouse consensus; inferred from the human pair; PMID 26892022
3. Il1rl2 (Interleukin-1 receptor-like 2): listed by ConnectomeDB2025, OmniPath ligrecextra; inferred from the human pair; PMID 22315422, 26892022, 31387327
4. Il1rap+Il1rl2: listed by LIANA mouse consensus
5. Il1rapl2 (X-linked interleukin-1 receptor accessory protein-like 2): listed by LIANA mouse consensus
6. Il1rl2+Il1rap: listed by CellChatDB v2; IL1 signalling; secreted signaling; KEGG: mmu04060
7. Sigirr (Single Ig IL-1-related receptor): listed by LIANA mouse consensus